sargaquinoic acid
Homo sapiens, Comparative Toxicogenomics Database, MeSH C477718

Interactions in context:
- sargaquinoic acid inhibits the reaction [TNF protein results in increased expression of MMP2 protein] (PMID 25019995)
